REEP6 (Homo sapiens): relations recorded in Comparative Toxicogenomics Database
This database curates links between chemicals and genes. Its gene-to-gene pairs are inferred by rule, often only because both genes are linked to the same chemical, so the cited papers may not show a direct effect.

REEP6 has its expression controlled by NOG [PMID 27188386]; PPARA [PMID 19710929]; TGFB1 [PMID 30165855].
REEP6 is affected by 17beta-estradiol [PMID 30165855]; 2,3,7,8-tetrachlorodibenzodioxine [PMID 26238291, 32109520]; 4,4'-sulfonyldiphenol [PMID 34186270]; 5-aza-2'-deoxycytidine [PMID 23300844]; Bisphenol B [PMID 34186270]; FR900359 [PMID 37730182]; Lactic Acid [PMID 30851411]; N(alpha)-methyl-L-tryptophan [PMID 31054353]; O-methyleugenol [PMID 32234424]; acetylsalicylic acid [PMID 11906190]; aflatoxin B1 [PMID 19770486, 20106945, 22100608, 27153756]; aristolochic acid A [PMID 33212167]; atrazine [PMID 22378314, 25929836]; benzo[a]pyrene [PMID 22228805, 26238291, 32234424]; bisphenol A [PMID 25181051, 30903817]; bisphenol F [PMID 34186270]; cisplatin [PMID 23300844, 27392435]; copper(II) sulfate [PMID 19549813]; cyclosporin A [PMID 20106945, 25562108, 27989131]; dexamethasone [PMID 25047013]; dicrotophos [PMID 28302478]; dorsomorphin [PMID 27188386]; doxorubicin [PMID 29803840]; ivermectin [PMID 32959892]; menadione [PMID 20044591].
REEP6 is affected by mercury dibromide [PMID 26272509, 27188386]; methylmercury chloride [PMID 28001369]; mifepristone [PMID 17584828]; nickel atom [PMID 24768652]; niclosamide [PMID 36318118]; perfluorooctanoic acid [PMID 26879310]; phenylmercury acetate [PMID 26272509, 27188386]; pirinixic acid [PMID 19710929]; propanal [PMID 26079696]; quercetin [PMID 21632981]; sodium arsenite [PMID 34032870]; sulforaphane [PMID 31838189]; sunitinib [PMID 31533062]; temozolomide [PMID 31758290]; thimerosal [PMID 27188386]; trichostatin A [PMID 24935251]; triclosan [PMID 30510588]; valproic acid [PMID 19101580, 23179753, 25979313, 28001369, 29154799].